magnesium/Exchange in an organism that the file does not name
Subsystem of OptFlux repository model iBif452, a genome-scale metabolic model of an organism that the file does not name. It holds 1 reaction.

Boundary reactions, boundary, both ways: magnesium_Mg.